MRPL20 (mitochondrial ribosomal protein L20)
Signalling relations curated in SPIKE. Organism: Homo sapiens.

- Interacts with: CAPZB (IP) [PMID 16169070]; ACP1 (IP) [PMID 16169070]; CALM1 (Y2H) [PMID 17145710]; CALM3 (Y2H) [PMID 16169070]; TP53BP2 (IP) [PMID 16169070, 16713569]; SNAP91 (Y2H) [PMID 16169070]; USP13 (IP) [PMID 16169070]; ITSN1 (IP) [PMID 16169070]; CALM2 (IP) [PMID 16169070]; EPS8 (IP) [PMID 16169070]